# 2,4-Dichlorobenzoyl-CoA
KEGG compound C06671

[Properties]
- Formula: C28H38Cl2N7O17P3S
- Exact mass: 939.0635
- Mol weight: 940.53

[Reactions]
- 4-Chlorobenzoyl-CoA + Hydrochloric acid + NADP+ <=> 2,4-Dichlorobenzoyl-CoA + NADPH + H+ (R05276, EC 1.21.1.2)
- CoA + ATP + 2,4-Dichlorobenzoate <=> Diphosphate + 2,4-Dichlorobenzoyl-CoA + AMP (R05451, EC 6.2.1.-)

[Pathways]
- Fluorobenzoate degradation (map00364)
- Metabolic pathways (map01100)
- Microbial metabolism in diverse environments (map01120)

[Cross-references]
- PubChem: 8896
- ChEBI: 15470
- J-GLOBAL: J727.496C
